Relations of Homo sapiens ANP32CP in Comparative Toxicogenomics Database, through Pathway Commons
Gene-to-gene relations here were derived automatically, often by joining two papers through a shared chemical. They need not mean that one gene acts on the other.

ANP32CP is affected by CGP 52608 [PMID 28238834]; N(alpha)-methyl-L-tryptophan [PMID 31054353]; bisphenol A [PMID 31601247]; cadmium atom [PMID 24376830]; fulvestrant [PMID 31601247]; lead(0) [PMID 19921347]; silicon dioxide [PMID 25895662]; sunitinib [PMID 31533062]; urethane [PMID 28818685]; valproic acid [PMID 29154799].
ANP32CP is in a complex with RORA.